# UME6 regulon (part 7 of 7)

Organism: Saccharomyces cerevisiae S288c
Source: YEASTRACT+
Targets: 6067 genes: 421 with DNA binding evidence, 6057 with expression evidence, 411 with both
Sign: positive means that the factor raises the gene's expression

VPS74, FRQ1, PHO92, COI1, MUS81, UBA2, IAT4, SPT3, RPN9, CYM1, LRS4, DOT1, ECM11, ADA2, PPN1, TSA2, GUK1, HEH2, TFB3, SPP41, TLG1, PRP3, PEX29, VPS72, VPS60,
RSM28, LCD1, GMC1, SMT3, SDH7, SLF1, FPR2, URC2, KRE28, IRC4, AVT2, CIN8, VMA8, RML2, MTC7, YEL025C, GEA2, EDC3, GLC3, GIM4, MNN1, NOP16, FAA2, CHZ1, PHM8,
MEI4, CAJ1, RPL34A, HMF1, YER079W, AIM10, UBP9, SSA4, SWI4, LSM4, BOI2, RPL23B, GLO3, DSE1, GLC7, YER134C, GDI1, YER137C, MAG1, LSM5, SPT15, PEA2, BUR6, SPT2, RAD4,
CCA1, BMH1, DMC1, COS4, RPL22B, GAT1, MDJ1, SMC1, MSH4, LOC1, YPI1, RPN11, UBP6, MIC19, GSY1, AIP5, IGD1, YFR018C, FAB1, CSS2, SMC2, QCR6, OSW7, RPN12, HFM1,
RMR1, ZIP2, RTF1, TAD1, TAN1, SAP4, VID30, SDT1, EDC1, POX1, KEX1, MCM6, HOS2, STR3, MND1, GTS1, ATG1, BUD13, YRB30, YGL159W, PEX14, HUL5, ITC1, CUE3, YGL108C,
ARC1, VPS73, RPL28, VPS45, PAN2, SPC105, MAD1, MIY3, YGL081W, KXD1, SGF73, PYC1, DUO1, RAD6, ERV14, TYW3, TIF4632, RNA15, PNC1, HOP2, RPL24A, CWH41, ALK1, GET1, PDR1,
PEX31, TFG2, ECT1, SEC9, SNU71, YGR017W, VMA7, RPS25A, TFC4, UFD1, FMP48, MCO32, UPF3, MRPL25, SLX9, MRP13, RPL11B, VMA21, CLB1, DAM1, SPT6, PHB1, PRE9, VPS62, BTN2,
RPL24B, CCM1, YGR153W, CHO2, GTR2, PEX35, PSD2, OKP1, TFG1, XKS1, FYV8, CIR1, TRX2, RSM27, AMA1, PHB2, YHB1, YGR237C, LSC2, BRF1, RIE1, HUA1, YTA7, EFG1, RNH70,
CWC22, YOR1, COS6, COS8, CBP2, ECM29, RIM4, NPR3, SPO11, ETP1, QCR10, TIM10, STP2, RPL27A, DIA4, VPS29, SPO13, RPS27B, MYO1, NEL1, FYV4, VMA22, SAE3, LRP1, KSP1,
RPF1, ERP5, COX23, LSM12, FUR1, WSS1, YHR138C, RPL42B, CRP1, MRPL6, SPO16, RTT107, LIN1, REC104, DNA2, UTP9, PPX1, SMN1, SET5, VTH1, IMA3, MLP2, NDC80, TPM2, STH1,
QDR2, HOS4, PFK26, SLM1, FYV10, YIL092W, SEC28, SPO22, HOP1, PCI8, SEC6, YRB2, CKA1, ULP2, EMC5, RPB3, YIL014C-A, MNT3, BET1, INP51, DJP1, DSN1, INA22, MGA2, VTH2,
IMA4, SET2, TPK1, INO1, RPA34, ROQ1, RPB4, YJL132W, AIM23, TRK1, MTC1, ASF1, IME2, GSM1, MEF2, MRPL49, MAD3, POL31, TMA22, RAD26, HUL4, YJR056C, CBF1, CDC11, TMH11,
STE18, EMC2, BUD4, SFC1, ILM1, STR2, SGM1, COS5, COS9, JEN1, MNN4, YKT6, CNB1, COY1, EBP2, TPK3, RSM22, SRP102, MRP8, MRPL31, CMC1, OCT1, SRP21, DGR2, SBA1,
RAD27, SEG2, BUD2, MIF2, SRX1, MDH1, RRP14, VMA5, SMY1, MUD2, LHS1, MNR2, MDM35, CSE4, PRI2, VPS24, YKL033W-A, TFA1, TCD2, PUT3, PRP40, CCE1, MRT4, SFT1, MET14,
VPS1, PAP1, YKR005C, FOX2, TOF2, YPT52, MIC60, RQT4, SET3, DRE2, MLP1, PCK1, SKG1, SIR1, YLL054C, RNP1, ATG10, UBI4, RRT7, HSP104, SSA2, SPA2, COX19, RTT109, UBR2,
SNF7, RPL15A, YLR031W, RSC58, STU2, MLO50, RPL22A, SND2, XYL2, IOC2, KIN2, CFT2, ACE2, USB1, SLX4, RMP1, PCD1, SEC10, RPS31, APS1, TOS4, RPL37A, YKE2, CPR6, RSA3,
IRC20, YLR257W, LCB5, VPS63, YPT6, RED1, CMG1, PIG1, SMD2, DBP9, NNT1, CTS1, GUF1, ATP14, YLR297W, ECM38, IMH1, CDC3, SFH1, TMA10, REC102, CHS5, RPS25B, RPL26A, YLR345W,
STE11, NMD4, RPS22B, PSY3, SMC6, REH1, RPS29A, BDF1, RPL31B, PUN1, VPS36, RPN13, SPP382, CNA1, CAR2, LSM3, RPS1A, GMC2, VMA6, FPR4, COS3, VAN1, BUL2, TSL1, RPM2,
RPL6A, COG8, POB3, ERV41, RPS1B, SPC2, YML053C, CAT2, CGI121, RCF1, CVM2, YPT7, MVP1, TAF4, PEX9, TAP42, FAR8, RSF1, HOF1, ARP9, SUB1, IOC4, CSM3, RNA14, UBX4,
PDS5, YMR084W, ATP25, MUB1, SRT1, MED11, MGR3, ASI1, SAS2, ECM16, REC114, ERG29, PSO2, RPS16A, YIM1, MRPS8, HSC82, MRPS17, MRPL24, CIK1, HFA1, ESC1, TAF7, MTF1, RPS10B,
COA6, GFD1, PET111, TIF11, SAP30, RRN9, CAT8, YKU70, TDA1, LIP1, UBP15, FKS3, GLC8, YMR321C, COS1, KRI1, MRPS18, CUS2, HCH1, SEC2, BNI1, BSC4, IST1, POL2, DSL1,
RAD50, BNI4, PDR16, URE2, JJJ1, SSU72, IES2, SLZ1, CHS1, KAR1, MRPL19, PBR1, RHO5, MRPL22, BNI5, RPL42A, IGO1, CUZ1, RPC31, PGA2, ALF1, LSM7, EAF7, NRK1, TEP1,
DCP2, MLS1, INP52, POL1, RPS7B, NST1, TOP2, END3, PMS1, TPM1, APJ1, ARP5, SNI445, COG6, BDP1, BCL1, SIW14, PBI2, HEF3, SPO1, YNL011C, ASI3, SIS1, LRO1, ARE2,
MPP6, RSM19, BRE5, YNR065C, YNR068C, BSC5, IMA2, SPT20, CTR9, CDC33, YOL131W, HRP1, MSB4, ZEO1, YOL107W, NDJ1, ITR2, PKH2, MSH2, PHM7, MDM20, THI20, AIM39, PEX15, NTG2,
NOP12, SMC5, MSE1, OPI10, YOL029C, MDM38, ESC8, CMK2, TOP1, YSP3, SGT2, DDL1, BUB3, STI1, CIN5, IRC23, ETT1, VHS3, SGT1, ASE1, LPL1, YNG1, UFE1, SKI7, RTS2,
BUD21, DIA2, VPS21, YOR097C, CRC1, TRS33, RTC5, LEO1, YOR131C, PET123, MED4, MPC54, RPS30B, IES4, TOA1, SLK19, AIM41, HER1, RPL33B, ABP140, ESA1, TRE2, CDC31, RPN8, DSE3,
RIM20, CAF20, HUA2, RRP36, YOR289W, SNF2, ISW2, RRG7, SNU66, NOP58, FAA1, GNT1, MYO2, YOR338W, REV1, MEK1, TFB6, SCP1, ALD4, YOR385W, YOR389W, ACM1, CUB1, ATG41, GYP5,
HSP82, PUS1, SRP72, IPL1, YIG1, OXR1, APL5, DDC1, RSA1, CTI6, TCO89, NIP100, MRPL40, MLH3, BEM4, RAD53, RRD2, PPT2, PXA1, NOP53, UME1, TAF14, RNY1, MEI5, VPS30,
MRP51, IDI1, CAR1, SSE1, ATG21, BRO1, YPL077C, GCR1, UBP16, VPS28, CWC27, TIM50, MFM1, KTR6, VPS16, RMI1, ULP1, VTC3, IRC15, RET3, RQC2, TFC8, SNF8, CIT3, ICL2,
REC8, RLF2, ATP20, AGC1, CCL1, YPR027C, TIF5, RPL43A, MAK3, YPR071W, YPR089W, SYT1, RPL11A, PRE2, YTH1, RPN7, GLD1, CLB2, CLB5, TAZ1, KAR3, RRP15, YPR148C, SUE1, CUR1,
GPH1, TIF3, YPR172W, VPS4, HDA3, ATG13, OPT2, YPR195C, COX1, AI2, AI3, AI4, AI5_ALPHA, HED1, ECM1, ACS1, MTW1, ERP2, SSA1, TFC3, SEN34, MIX23, RTG3, BRN1, RPL23A,
HOI1, ATG8, PRX1, KIP1, CMC2, SAS3, ERD2, STU1, LSM2, NCL1, MCM2, ACH1, RRN6, ECM15, GRX7, GAL1, POA1, YPK3, CST26, YBR062C, CNM1, ECM2, HSP26, SPT7, UBC4,
DPB11, SIP4, ARG3, ALY2, TAX4, ARP4, SMC3, NUP82, PEP8, CHM7, GYP6, SNX4, MAD2, SNR17A, SNR11, YHR007C-A, LSO1, YLR342W-A, GIP2, YMR230W-A, MCO10, YBR196C-B, 15S_RRNa, 21S_RRNa, SNR61,
SUS1, RUF21, WIP1, YPR145C-A

RNA-seq analysis - WT vs TF Under-expression (indirect evidence; PMID 37431893). Strain SK1. Condition: Meiotic 2.5h: Cells were transitioning from premeiotic starvation into meiosis. They were grown in YPD for ~24 h to saturation, then inoculated into BYTA (1% yeast extract, 2% bacto tryptone, 1% potassium acetate, 50 mM potassium phthalate) at OD600 = 0.25 and grown 16–18 h at 30 °C to OD600 ≥ 5. Cells were then pelleted, washed with sterile water, and resuspended in SPM (2% KOAc, 0.02% raffinose, amino acid supplements, pH 7) at OD600 = 1.85, shaken at 30 °C and 275 rpm. At 0.5 h in SPM, β-estradiol (5 nM) and auxin (200 µM) were added simultaneously, followed by CuSO4 (50 µM) at 2 h to trigger IME1/4 expression and meiotic entry. Sampled at 2.5 h. Genes positively regulated (775):
MMS4, CBP6, ADH5, AMN1, TOS1, ECM31, RPS6B, YPC1, RPS9B, RPL21A, MCM7, MET8, YBR220C, ERT1, THI2, VVS1, ISW1, RRT2, DUT1, TAE1, EFM2, HSM3, PPS1, DUG2, MAL31,
VBA3, MRC1, EMC1, YCL042W, GID7, SRO9, BIK1, YCR025C, TAF2, PER1, ARE1, RSC6, PWP2, YIH1, TAH1, SSK22, YCR085W, CSM1, KIN82, MSH3, EMA35, YCR101C, THI13, AIM6, CDC13,
DTD1, SHR3, YDL211C, UGA4, SEC31, DLD1, CDC9, CMR1, COP1, RGT2, RPL41B, RPP1B, YDL129W, VCX1, PCL2, EXP1, TRM3, NSE4, POL3, DUN1, PMT5, YDL086W, RPS16B, RPL13A, RPP1A,
SLC1, NPC2, SIR2, NAT1, PUS9, RTK1, ERP3, MCD1, RAD57, SOK1, GAL3, PSF1, RAD61, DET1, MAK21, RAD55, PDC2, RLI1, MSH6, FOB1, INO2, ECM18, YCF1, RGP1, MKC7,
ATC1, RVB1, IVY1, CTA1, RKM4, CIA1, IPK1, YDR341C, PAL1, KEI1, YPR1, VPS74, RPP2B, UTP5, TRS120, DFM1, RAD30, DOT1, RPS17B, ADA2, UTP6, MFA1, MRPL28, RPL27B, CWC21,
IZH1, ITR1, SAM2, GIN4, AGE1, HLR1, STL1, YDR541C, YRF1-1, YEL077C, DSF1, YEL067C, HPA3, AVT2, POL5, RPL12A, AFG1, TCA17, FRD1, GTA1, GDA1, UTR2, ANP1, MCM3, SPF1,
GEA2, MMS21, EDC3, GLC3, FAA2, GPA2, YER039C-A, TPA1, RPL34A, RNR1, RPS24A, TMN3, RPL23B, SHO1, AVT6, DSE1, COM2, FTR1, PET122, OXA1, YER158C, RAD4, YRF1-2, YFL066C, COS4,
SNO3, THI5, AGP3, DAK2, ZNF1, RGD2, SEC53, RPO41, BST1, SMC1, ULI1, ECO1, SMC2, RPL2A, RSC8, IRC5, CNN1, MTO1, MTC3, VRG4, SPT16, MCM6, GCN1, IME4, COX13,
STR3, BUD13, ROK1, PMR1, FLC3, RPL1B, PCL10, CWC23, SCS3, MET13, RPS2, COQ8, SLD3, PAN2, LIF1, RPL7A, AFT1, OLE1, TYW3, DST1, OCH1, RPL24A, RPL30, SCW11, CWH41,
PIB2, PEX31, PRP18, MSB2, YGR025W, ERV1, RPL26B, YGR039W, TFC4, FMP48, YGR054W, GCD2, RPL11B, UTP22, RSR1, PBP1, BUB1, CRH1, PMT6, YCH1, TRX2, YGR210C, TOS2, YHB1, SDA1,
BRF1, SOL4, PXR1, ZUO1, COS6, YRF1-3, YHL050C, CBP2, YHL037C, VMR1, OPI1, LAG1, TCD1, GPA1, ARD1, THR1, DAP2, MSC7, BCD1, SMF2, CUP1-1, CUP1-2, LAM4, SFB3, GEP4,
MSH1, EPT1, DSE2, DCD1, IMP3, SKG6, RTT107, KEL1, TDA11, PEX18, MNL1, YHR210C, YHR218W, YHR219W, YIL177C, VTH1, SOA1, YIL165C, UBP7, SSL2, XBP1, THS1, RNR3, YRB2, RPL34B,
DFG10, MET30, CKA1, IRR1, RPL2B, MSL1, MGA2, YJL225C, VTH2, ECM25, UBP12, ELO1, CDC6, RPS14B, RPS22A, SWE1, MNN5, RBH1, RFA3, CPS1, SET2, ERG20, INO1, RPS21B, TRK1,
SPT10, ASF1, LSB6, BCK1, RRN7, RPC17, CTK2, POL31, RBH2, RAV1, RAD26, GEF1, POL32, CDC8, PTK2, TOR1, HOC1, IME1, RPL43B, URA8, SOD1, TDA4, ENT3, STR2, MCM22,
PMT4, MGM101, RPS4A, THI11, COS5, YKL222C, JEN1, URA1, OXP1, LOS1, MST1, SDS22, DPH2, ASH1, FAS1, PRS1, RPL17A, TPO5, TPK3, MCD4, PIR1, PIR3, RPC25, RRN3, RAD27,
ABF1, SLD2, YKL097C, YJU2, MIF2, TEF4, VMA5, DHR2, NUP100, DEF1, SFK1, DCW1, PRI2, TCD2, URA6, SPT23, LAC1, RPL14A, RPC37, GCN3, GAP1, YKR041W, SHB17, YKR045C, PLN1,
RPS21A, MSA2, PXL1, SRP40, VBA5, YLL067C, YLL066C, MHT1, MMP1, HSU1, PRP19, GRC3, PSR1, IZH3, RPL15A, RAD5, SMF3, RPS0B, SPT8, ERG3, RFU1, RPL10, FMP25, BOS1, SIC1,
GAL2, ALT1, GEP5, CHA4, CDC45, ACS2, RNH203, RPS31, RFX1, TOS4, NCW2, HRD3, TUB4, EST1, TOP3, YCS4, RSO55, CTS1, MET17, MMS22, YLR326W, RPP0, DIC1, TAL1, RSC2,
VID22, PSY3, SMC6, IKI3, SWC7, VAC14, RPS29A, ATP10, RPL31B, BER1, PUN1, DCK1, CNA1, ECM30, SIR3, FPR4, NBP1, YLR462W, YLR464W, YRF1-4, YRF1-5, YML133C, VAN1, DAT1, CAC2,
TSL1, YML096W, HMG1, COG8, POB3, RPS1B, OGG1, HUG1, CYB2, YMD8, YOX1, CVM2, YML018C, ERV25, TRM12, PLB2, PLB1, MSN2, BUB2, FET3, RIM9, NAT4, MOT3, YMR075C-A, PDS5,
CTF18, VBA1, UTP15, CTF13, FOL3, PKR1, MSS11, MME1, MLH1, ALD2, SPT21, SSO2, GYL1, ERG2, ERG12, RPS10B, RPL20A, FAA4, GTO3, YMR253C, TRM732, URA10, FCP1, ATR2, AEP2,
GOT1, ATM1, SCW10, PSE1, ADH6, YMR321C, YRF1-6, SNO2, THI12, EGT2, DAL82, EMW1, STB1, YPT11, RPS19B, TOS6, CLA4, PUS4, MID1, POP3, TOF1, YIF1, POL2, ORC5, SIP3,
CRS1, CWC25, SLA2, NAR1, YTP1, BNI4, PDR16, MER1, RIO2, GCR2, CHS1, RPS3, RIA1, CBK1, SRV2, ESBP6, LEU4, POL1, TOP2, SNN1, PMS1, NIS1, MLF3, RNH201, RPL16B,
SUN4, BCL1, ASI3, URK1, SMM1, ACC1, YNR021W, BUD17, ARC35, MRPS12, DBP6, COQ2, AGA1, ESF2, YNR061C, YNR065C, DSE4, MAN2, AIF1, COS10, DCP1, PSF3, CTR9, ARG8, RPL18A,
PAP2, MSB4, TRM10, YPQ1, MSH2, RIB2, PSH1, GSH2, RPP2A, YOL036W, SMC5, TOS7, ESC8, RCL1, TOP1, RRP6, YSP3, TSR3, SLG1, HIR2, SLD7, RPL3, MSA1, ALG8, CDC21,
RPS7A, RPO31, IAH1, RGA1, ORT1, RUP1, ELG1, MTR10, SWT1, DED1, RFC1, ODC2, ENV9, SRL1, GCD1, CAF20, HUA2, MPD1, YPK9, RPS10A, PMT3, ALA1, RPA190, PUT4, VTS1,
PIP2, RPS12, NUD1, YOR385W, YOR389W, FEX1, HSP33, YRF1-7, HSP32, SAM4, YPL257W, GAL4, CIN2, FAS2, FLC1, YIG1, RPL7B, COX10, YPL162C, RAD53, RPL5, RPS6A, RPS9A, GPI2, HTC1,
RGL1, IRC15, CIP1, CHL1, RPA135, DSS4, RLF2, NTO1, VMA13, TKL1, ASA1, SUA7, SYT1, RPL11A, ALE2, MRI1, MSS18, CTF4, RRP9, LOA1, BSP1, YPR172W, DPB2, SEC23, DPM1,
ATG13, YPR202W, YPR203W, GDH3, BDH1, CLN3, PMT2, FUN26, CCR4, ATS1, FUN30, CYS3, ERP2, VPS8, TFC3, SEN34, BUD14, YBL113C, YBL112C, YBL111C, RPL23A, AAR2, URA7, POL12, MCM2,
POP8, HIR1, MNN2, GAL10, GAL1, FUR4, RKM3, CST26, QDR3, FMP23, RFS1, ORC2, RPG1, MIS1, RFC5, POL30, GWT1, TRL1, SCP160, PRY1, PRY3, SMC3, JEM1, PSF2, ARG2,
LAS21, MTR4, YPR204W, YBR219C, EGO2, MHF2, YDR182W-A, YDR246W-A, YEL076C, YEL076C-A, DPI8, LSO1, LLP1, YLR285C-A, YMR175W-A, YMR230W-A, YRF1-8, SNR68, ADF1, ICR1, RUF23, YER145C-A, MIN9, YHR054C-B, YHR052C-B

RNA-seq analysis - WT vs TF Under-expression (indirect evidence; PMID 37431893). Strain SK1. Condition: Mitotic, 0min: Cells were in mitotic, log-phase growth. They were grown in YPD (1% yeast extract, 2% peptone, 2% dextrose, 22.4 mg/L uracil, 80 mg/L tryptophan) for ~24 h to saturation, then back-diluted into fresh YPD to OD600 = 0.2 and grown ~3 h to log phase (OD600 ≥ 0.5). Once in log phase, β-estradiol (40 nM) was added, followed 30 min later by auxin (200 µM) at t=0min. Sampled at 0 min. Genes negatively regulated (465):
FES1, CBP6, PCH2, HPC2, THI2, RIB5, POP4, SHG1, PAF1, MRPL27, YBR284W, FYV5, MIC10, PEX34, APA1, SRO9, GRX1, CDC10, MRPL32, IMG2, YCR087C-A, HMRA1, YPD1, SHS1, RRI1,
NHP2, RPL35A, ENT1, SAS10, RPC53, RPN5, RPL35B, IWR1, MSS2, QRI7, DUN1, BUG1, SRP14, BRE1, AHK1, BDF2, PEX19, USO1, PBP4, MRP10, MTF2, GRX6, RPT2, MED2, MCD1,
DET1, TGL2, RRG1, DOS2, PAA1, PET100, TFB5, VPS41, SSS1, SLU7, GRX3, MRX14, RGP1, TAF12, CWC15, CDC37, HSP42, AMD2, HSP78, YAP6, ZIP1, RTT103, HDA2, SSF2, OMS1,
PEX3, MRPS28, SPC110, CNL1, SEM1, ESF1, KEI1, PHO92, COI1, IAT4, MRP20, RRP17, DYN2, RPN9, PPN1, HEH2, TFB3, SPP41, TLG1, PRP3, VPS72, VPS60, RSM28, KRE28, IRC4,
VMA8, RML2, MTC7, HEM14, CHZ1, EDC2, PHM8, MXR1, ERG28, SSA4, LSM4, RPL23B, DSE1, YER134C, YER137C, RTR1, MAG1, BUR6, BMH1, FMP32, RPL22B, MDJ1, SMC1, SEC4, LOC1,
YPI1, RPN11, MIC19, AIP5, QCR6, RTF1, SAP4, VID30, SDT1, EDC1, CLG1, KEX1, YRB30, PEX14, COQ8, CUE3, YGL108C, RPL28, VPS45, MAD1, YGL081W, SGF73, PKP2, ERV14, TYW3,
TIF4632, RPT6, DST1, PNC1, CGR1, JAC1, TFG2, SEC9, SNU71, YGR017W, RPS25A, RPL26B, TFC4, YGR050C, UPF3, SLX9, GCD2, NOP7, VMA21, CLB1, SPT6, PHB1, PRE9, VPS62, BTN2,
RPL24B, CHO2, MTR3, TFG1, TRX2, RSM27, PHB2, GCN5, RAD2, FOL2, EFG1, PXR1, COS8, TIM10, RPS27B, MYO1, INM1, VMA22, PCL5, LRP1, KSP1, LSM12, WSS1, RPL42B, CRP1,
REC104, UTP9, VTH1, MLP2, NDC80, TPM2, RRT14, RPI1, HOS4, SHQ1, XBP1, RSM25, YRB2, CKA1, EMC5, BET1, DJP1, VTH2, IMA4, TPK1, RPA34, RPB4, TRK1, MTC1, PAM16,
MRPL49, BNA1, RAD26, POL32, CYC1, TMH11, STE18, STR2, SGM1, MNN4, CNB1, MTR2, EBP2, TPK3, ELF1, LTV1, SRP21, SBA1, RAD27, RRP14, VMA5, SMY1, STB6, MNR2, CSE4,
TFA1, TCD2, SKA1, MRT4, YPT52, RQT4, SET3, LAS1, AIM29, MLP1, SKG1, UBI4, HSP104, SSA2, SNF7, RPL15A, RPL22A, FYV7, CHA4, SLX4, NHA1, RPS31, MMR1, NOP56, YKE2,
CPR6, RSA3, IFH1, NDL1, VPS63, SMD2, NNT1, RPS30A, YLR297W, IMH1, CDC3, CWC24, RPL26A, YLR345W, STE11, RPS22B, PSY3, SMC6, BDF1, RPL31B, SPP382, TSR2, LSM3, FPR4, VAN1,
COQ5, UTP14, RPL6A, COG8, MFT1, SPC2, CGI121, RCF1, CVM2, ADI1, BUD22, MSS1, SUB1, CSM3, AVO2, MUB1, ECM16, JLP2, MRPS8, SSO2, HSC82, MRPS17, MRPL24, ESC1, MTF1,
YHM2, COA6, HOR7, GFD1, SAP30, LIP1, GLC8, KRI1, MRPS18, MRX6, CUS2, HCH1, PDR16, JJJ1, IES2, KAR1, MRPL19, RHO5, RPL42A, RPC31, PGA2, EAF7, TEP1, RPS7B, NST1,
RHO2, TPM1, MKS1, ARP5, COX5A, COG5, SNI445, BCL1, PBI2, HEF3, SIS1, MRP7, HRB1, RLP7, MPP6, BRE5, YNR065C, IMA2, SPT20, CTR9, NOP8, ZEO1, INO4, GPM3, THI20,
OPI10, MDM38, TSR4, TLG2, TOP1, STI1, IRC23, ETT1, SLD7, YNG1, UFE1, BUD21, VPS21, YOR097C, LEO1, YOR131C, THI80, PET123, MED4, RPS30B, TOA1, SLK19, ODC2, RPL33B, ABP140,
TMA16, NAT5, CDC31, RPN8, DSE3, CAF20, MBF1, RRG7, SNU66, NOP58, REV1, HSP82, YAR1, VMA11, SRP72, OXR1, RSA1, MRPL40, NOP53, COX11, MRP51, IDI1, SSE1, BRO1, VPS28,
CWC27, KTR6, RQC2, RLF2, AGC1, MAK3, RPL11A, KAR3, RRP15, CUR1, TIF3, YPR172W, VPS4, HDA3, ATG13, PZF1, OPT2, YPR195C, ECM1, MTW1, POP5, ERP2, SSA1, MIX23, KTI11,
CMC2, SAS3, ECM15, GRX7, UBC4, NUP82, CHM7, SNX4, MAD2, YHR007C-A, YLR285C-A, YMR230W-A, SNR62, SUS1, YOR192C-B

RNA-seq analysis - WT vs TF Under-expression (indirect evidence; PMID 37431893). Strain SK1. Condition: Mitotic, 120min: Cells were in mitotic, log-phase growth. They were grown in YPD (1% yeast extract, 2% peptone, 2% dextrose, 22.4 mg/L uracil, 80 mg/L tryptophan) for ~24 h to saturation, then back-diluted into fresh YPD to OD600 = 0.2 and grown ~3 h to log phase (OD600 ≥ 0.5). Once in log phase, β-estradiol (40 nM) was added, followed 30 min later by auxin (200 µM) at t=0min. Sampled at 120 min. Genes positively regulated (298):
VID24, YBR137W, CNS1, AAG1, ENP1, REI1, KAR4, GID7, GFD2, FUS1, KCC4, PWP2, RSA4, CSM1, AAD3, THI13, AAD4, SNF3, GLT1, SFA1, RRP42, TSR1, KNH1, STP4, PRM7,
BSC1, RPN4, SOK1, BAP3, IPT1, ARX1, YCF1, PEX7, HMO1, ATC1, SND1, GIC2, SWA2, UBX5, HXT3, SBE2, ESF1, YRA1, UTP5, HPT1, RPN9, TRS31, IZH1, AVT2, FRD1,
ERG28, ACA1, RAD4, RPH1, THI5, YFL051C, RRT5, IRC7, MIG2, MPT5, ROG1, NAB2, PRP43, YGK1, MIG1, CDH1, MSB2, YGR035C, YGR079W, ECL1, CYS4, NSR1, ERG1, ATF2, MES1,
BIO2, MUP3, VMR1, RRM3, STE12, HXT4, HXT1, DBP8, OYE2, YHR214W, IMD2, ASG1, YIL108W, PRK1, YRB2, BAR1, MSL1, STS1, DAL7, NRE1, IMA5, YJL213W, CBP1, NCA3, BCK1,
RAV1, STR2, HMS2, AAD10, THI11, CTK1, RRN3, KTI12, AAT1, SFK1, DBP7, KTR2, YKR075C, BAS1, FLO10, RIX7, GPI13, TPO1, YEH1, NSE1, IZH3, NFG1, BMT6, RAX2, REX3,
YPS1, YPS3, DIP2, PDC5, PWP1, UTP13, IFH1, MAP1, NEJ1, YCS4, GAS2, ROM2, PSY3, ERO1, PGA3, ATR1, AIM33, YML082W, IMD4, YML018C, PPZ1, SOK2, MIH1, YMR090W, PAH1,
DDR48, GYL1, CLN1, URA10, HAS1, SCW10, FET4, THI12, EMW1, PCL1, ALP1, ORC5, NRD1, YNL234W, AAH1, YNL134C, NAF1, DBP2, AQR1, EFM6, HEF3, NRM1, URK1, YNR014W, ZRG17,
AGA1, NOG2, MAN2, COS10, GRE2, PFK27, MDH2, RRI2, TRM10, HAL9, DUF1, GSH2, YOL036W, TOS7, RCL1, IZH2, HMS1, STD1, TMC1, RAS1, RGS2, HIS3, DED1, KIN4, MPD1,
RRG7, VTS1, PDE2, FEX1, YPL245W, FLC1, RTT10, MRX4, SET6, SVS1, GIP3, NAN1, EEB1, NOG1, SSU1, RLM1, OAZ1, SSN3, CTF19, SWI1, RRP12, SUT2, APL4, GLN1, TAH18,
JID1, ROX1, YPR172W, SNR82, CLN3, MAK16, YAR066W, YAR068W, MRX3, BOI1, TOD6, ECM13, URA7, RER2, FLR1, HMT1, YRO2, TEC1, UTP18, BIT61, YAR009C, EGO2, YBL005W-B, YDR098C-B, SNR17B,
YDR261C-C, YDR316W-B, YDR316W-A, YDR365W-B, YDR365W-A, YER160C, YER138C, YER137C-A, YGR161C-D, YGR027W-B, YGR038C-B, YGR027W-A, YGR204C-A, YJR027W, YJR028W, YJR026W, YLR157C-B, YLR157C-A, YLR227W-B, YLR227W-A, YML045W, YML039W, YML040W, YMR045C, YNL284C-B,
YNL054W-A, YOL103W-B, YOR142W-B, YOR142W-A, YPL257W-A, YPL257W-B, YPR158C-D, YPR137C-B, YPR137C-A, YPR158C-C, YBR012W-A, SNR42, YBR012W-B, YDR210W-B, YDR261C-D, YHR214C-B, YJR029W, YML045W-A, YMR046C, YMR050C, YNL054W-B, YPR158W-B, DPC13

RNA-seq analysis - WT vs TF Under-expression (indirect evidence; PMID 37431893). Strain SK1. Condition: Mitotic, 0min: Cells were in mitotic, log-phase growth. They were grown in YPD (1% yeast extract, 2% peptone, 2% dextrose, 22.4 mg/L uracil, 80 mg/L tryptophan) for ~24 h to saturation, then back-diluted into fresh YPD to OD600 = 0.2 and grown ~3 h to log phase (OD600 ≥ 0.5). Once in log phase, β-estradiol (40 nM) was added, followed 30 min later by auxin (200 µM) at t=0min. Sampled at 0 min. Genes positively regulated (514):
LYS2, TEF2, AGP2, GDT1, PGI1, DUR12, PYC2, PCS60, TSC10, SDH8, VBA2, MAL31, SPS22, GFD2, FUS1, STP22, ADY2, PGK1, ELO2, ARE1, PWP2, YIH1, HCM1, SOL2, ERS1,
FIG2, CDC39, AAD4, PTP1, SSB1, SEC31, RPL41A, BPL1, RPO21, RPL41B, RPP1B, VCX1, SNA4, STP4, PRM7, GPD1, TSC13, NOP1, SNQ2, RPL4B, BAP3, TPI1, IPT1, DNF2, ARX1,
ARO1, KGD2, RPA14, CCT6, SPR28, RTN1, LYS4, EXG2, CCC2, GIC2, TIM11, HXT7, HXT6, YDR344C, HXT3, YPS7, TRR1, ARO10, YRA1, ATO3, EFT2, HKR1, YHP1, TOM1, YDR476C,
SLD5, IZH1, SPS2, SPS1, FIT1, YEL077C, SIT1, PCM1, GLY1, ANP1, SPF1, VMA3, SNU13, RIP1, URA3, TIR1, ISC1, ARB1, SAH1, TPA1, FCY2, FCY21, RNR1, ALD5, YER084W,
ILV1, SBH1, MET6, AIM11, KAP123, FTR1, OXA1, MYG1, RPH1, PDA1, YER187W, YRF1-2, ZNF1, ACT1, TUB2, RPO41, FRS2, HXT10, BLM10, ATG18, RRT5, PHO4, HXK1, ZRT1, ADE57,
YGL230C, MIG2, GCN1, SCS3, RPL7A, STT3, PMA1, YGR025W, IMO32, GSC2, YGR035C, ACB1, MUP1, SPR3, ADE6, NSR1, TDH3, ADE3, PFK1, ENO1, TNA1, MES1, YGR273C, BGL2, GUT1,
GOS1, OCA5, DED81, THR1, VMA10, SRB2, NCP1, ERG7, NOP10, QNS1, HXT4, SFB3, TRA1, SOL3, ENO2, CTR2, KOG1, ERG9, YHR214W, IMD2, TAO3, SEC24, SGA1, ICE2, RPS24B,
PKP1, GVP36, APQ12, YKE4, TIR3, FAA3, YIA6, SQT1, DAL7, LYS1, IRC24, YJL225C, HXT8, NCE101, PHO90, RPL39, PIR5, HSP150, CIS3, TIF2, MRS3, URA2, UTP10, IME2, RNR2,
OST1, TDH2, RPA12, MIR1, RPL43B, ADO1, PTK1, ACP1, DPH2, SPE1, FAS1, RPL17A, AVT3, SDH3, PGM1, GFA1, CWP1, DHR2, TOA2, MMO1, AUR1, PRY2, TRK2, DYN1, PAM17,
YKR073C, YKR075C, PTR2, FLO10, YLL067C, YLL066C, MMP1, COF1, VPS13, COX17, IZH3, AFB1, NFG1, PDC1, ERG3, SHM2, RFU1, RAX2, ALT1, GIS3, ICT1, CCW12, MSL5, YPS3, ZRT2,
PDC5, RRN5, ACS2, SAM1, MSS51, YLR225C, YEF3, GSP1, ACO1, STT4, NKP2, MID2, RPP0, FKS1, ORM2, ILV5, SEC61, CCW14, AFG2, INA1, HMG2, RSC9, ERG13, DAT1, TDA9,
HMG1, SML1, SUR7, GAL80, TSA1, APT1, ERG6, MIX17, PLB2, HXT2, FET3, NAM7, ISF1, PGM2, ADE17, NCW1, NDE1, SWP1, DDR48, GCV2, TOM40, PFK2, GAS3, MRPL44, RRP5,
TPS3, RSN1, SCS7, DSK2, TDA1, LCB1, PRC1, SCW10, GAS1, PSE1, YMR320W, VNX1, ERG24, PRM1, YIF1, NAR1, ALG9, RAP1, SSB2, SPC98, NAF1, NMA111, MRP35, RPC19, RPL16B,
POR1, MSG5, YIP3, HHF2, EFM6, PHO91, SMM1, ACC1, CPR8, MVD1, AGA1, TRM112, HOL1, FRE4, ENB1, PEX11, PFK27, HRT1, GAS4, MDH2, WSC3, ADH1, IRA2, GPD2, RPS15,
GAS5, PLB3, RCL1, TIR4, TOM6, TGL5, LPX1, INP53, RPO31, ADE2, EFT1, IDH2, PDR5, RPS28A, LAS17, SPR2, RPB8, SSP2, ENV9, SRL1, OSW1, YOR296W, YOR302W, SPS4, PMT3,
ALA1, CIR2, FIT2, FIT3, YRF1-7, ATP15, YAH1, RBD2, FAS2, NEW1, FLC1, SVS1, PEP4, GIP3, ISU1, RPL5, HHO1, NAN1, SEC16, MOT1, HTC1, ERG10, ECM23, RPA135, YOP1,
NHP6A, YPR053C, TKL1, YPR078C, RPC40, PIS1, KRE6, GPH1, SEC23, DPM1, QCR2, GEM1, CLN3, CDC19, SNC1, PMT2, CYS3, SWD1, SWH1, YAR066W, YAR068W, YBL111C, ALG3, PET9, UTP20,
HTA2, HTB2, FLR1, HHT1, FUR4, CHS3, RPL4A, YBR032W, PDX3, CSG2, TAT1, ECM8, ECM33, RPG1, TEC1, IST2, TOK1, SCP160, PRY1, NUP192, YPR204W, YAR009C, YDR098C-B, YDR098C-A, YDR210C-C,
YDR261C-C, YDR365W-A, LYS20, YER160C, YER138C, ITS2-1, YER137C-A, YGR161C-D, MIN10, YGR027W-B, SOE1, YGR038C-B, YGR027W-A, YGR161C-C, YHR050W-A, YJR027W, YJR028W, YJR026W, YLR157C-B, YKL068W-A, LYS21, YLR035C-A, YLR157C-A, YLR227W-B, YLR256W-A,
DPA10, YML045W, YML040W, YMR045C, YSF3, YNL284C-B, YOL103W-B, YOR142W-B, YPL257W-A, YPR158C-D, YPR137C-B, YPR158W-A, YBR012W-A, SNR30, SNR33, SNR44, SNR6, YBR012W-B, YDR261C-D, YHR214C-B, YJR029W, YML045W-A, YMR050C, YMR051C, YNL054W-B,
YPR158W-B, YNCK0008W, YNCL0035C, YNCC0001C, YNCO0016W, YNCG0028W, YNCG0038C, RDN5-1, DPM2, MIN9, DPC7, RDN58-1, RDN5-3, RDN5-5

RNA-seq analysis - WT vs TF Under-expression (indirect evidence; PMID 37431893). Strain SK1. Condition: Mitotic, 120min: Cells were in mitotic, log-phase growth. They were grown in YPD (1% yeast extract, 2% peptone, 2% dextrose, 22.4 mg/L uracil, 80 mg/L tryptophan) for ~24 h to saturation, then back-diluted into fresh YPD to OD600 = 0.2 and grown ~3 h to log phase (OD600 ≥ 0.5). Once in log phase, β-estradiol (40 nM) was added, followed 30 min later by auxin (200 µM) at t=0min. Sampled at 120 min. Genes negatively regulated (278):
MEC1, APD1, SSE2, YBR184W, PCH2, SUL1, PCA1, COS2, GRX1, ADY2, COS7, ADY3, FMP45, GDH2, UGA4, RTN2, ENT1, MSH5, STF1, YDL085C-A, NDE2, PUS9, ERP3, GCV1, PST1,
AFR1, APC4, HSP42, UME6, CTA1, HSP78, DON1, ZIP1, EAF1, IAT4, DIT1, ECM11, MZM1, GMC1, SMT3, SPS2, YEL025C, YEL023C, FAA2, PRO3, MEI4, YOS1, DSE1, LSM5, DMC1,
COS4, HSP12, MSH4, IGD1, YFR018C, COS12, YGL262W, VEL1, HFM1, RMR1, ZIP2, POX1, ARO8, MCM6, STR3, MND1, BUD13, AMS1, MON1, YGL108C, ARC1, VPS73, YGL081W, PYC1, PNC1,
HOP2, CWH41, RME1, FHN1, CHO2, XKS1, DIE2, HUA1, COS6, COS8, ARN2, SBP1, RIM4, SPO11, LAG1, STP2, SPO13, ARG4, SAE3, HXT5, ERP5, COX23, IGO2, NSG1, SPS100,
DSE2, SPO16, REC104, SMN1, NDC80, OM45, QDR2, SPO22, HOP1, BCY1, ULP2, IRR1, YIL014C-A, PRI1, MGA2, HXT9, ACO2, PIR5, INO1, IME2, GSM1, MEF2, POL31, BNA1, HUL4,
CBF1, SFC1, MET5, COS5, COS9, JEN1, DGR2, MDH1, YNK1, YKL033W-A, PUT3, AUR1, MRP17, YKR005C, FOX2, VPS51, AIM29, PCK1, RNP1, UBI4, RRT7, FRA1, COX19, UBR2, RPL15A,
YLR031W, OSW2, KIN2, ERG27, APC9, HCR1, LCB5, RED1, PIG1, PUT7, CTS1, RPS30A, REC102, RPS25B, ATG33, FBP1, PUN1, VPS36, CAR2, GMC2, COS3, TSL1, CAT2, PEX9, CSM3,
AAC1, SNO1, SNZ1, SRT1, ASI1, RPL15B, SAS2, REC114, YMR196W, HFA1, HOR7, CAT8, FKS3, COS1, BSC4, VPS75, YTP1, MER1, SLZ1, PGA2, ALF1, MLS1, INP52, YNL019C, SPO1,
ARE2, RSM19, BSC5, HXT11, GAS4, YOL131W, ZEO1, NDJ1, PKH2, PHM7, ATG34, SDH5, RPB11, PFA4, YSP3, YOR012W, GLO4, RTS2, CRC1, DCS2, MPC54, IES4, SPR2, ODC2, COT1,
FAA1, GNT1, MNE1, MEK1, ALD4, HSP82, PUS1, YIG1, BEM4, PXA1, ODC1, MEI5, CAR1, GPI2, VTC3, IRC15, CIP1, CIT3, ICL2, REC8, ATP20, YPR027C, YPR078C, SUE1, GPH1,
OPT2, YPR195C, HED1, BDH2, ACS1, SSA1, YAT1, HOI1, ATG8, PRX1, STU1, PET9, LSM2, ACH1, NTH2, ZTA1, YBR085C-A, SIP4, ARG3, TAX4, ARG2, YJL052C-A, SDH9, LSO1, RDN37-2,
DPA10, RUF21, WIP1

RNA-seq analysis - WT vs TF Under-expression (indirect evidence; PMID 37431893). Strain SK1. Condition: Mitotic, 30min: Cells were in mitotic, log-phase growth. They were grown in YPD (1% yeast extract, 2% peptone, 2% dextrose, 22.4 mg/L uracil, 80 mg/L tryptophan) for ~24 h to saturation, then back-diluted into fresh YPD to OD600 = 0.2 and grown ~3 h to log phase (OD600 ≥ 0.5). Once in log phase, β-estradiol (40 nM) was added, followed 30 min later by auxin (200 µM) at t=0min. Sampled at 30 min. Genes negatively regulated (208):
MEC1, APD1, YBR184W, PCH2, APA1, ADY2, NPP1, ADY3, UGA4, ATG20, PSA1, REG1, LYS14, DET1, PST1, RRG1, NBP2, ARG82, UME6, YDR222W, PEX5, ZIP1, EAF1, SEM1, ECM11,
TLG1, VPS60, SMT3, YEL025C, GIM4, MEI4, LSM4, BOI2, YER121W, BUR6, DMC1, MSH4, AIP5, IGD1, ERJ5, VEL1, HFM1, ZIP2, DOC1, EDC1, POX1, MCM6, STR3, MND1, BUD13,
YGL108C, ARC1, YGL081W, SGF73, PYC1, HOP2, CLB1, BTN2, RSM27, AMA1, YTA7, RTT102, COS8, YHL037C, RIM4, ETP1, SPO13, MYO1, INM1, SAE3, BZZ1, SPO16, LIN1, REC104, SMN1,
IMA3, NDC80, QDR2, SPO22, HOP1, ULP2, DSN1, MET28, MGA2, IMA4, INO1, MTC1, IME2, MEF2, HUL4, BUD4, SFC1, AAN1, MNR2, CSE4, TFA1, SKA1, PUT3, YKR005C, FOX2,
TOF2, CAF4, AIM29, UBI4, RRT7, COX19, IRC25, UBR2, SNF7, KIN2, TOS4, LCB5, RED1, REC102, VPS38, PUN1, ATG17, SPP382, CAR2, GMC2, YLR460C, COS3, CAT2, FAR8, HOF1,
SRT1, SAS2, JLP2, REC114, HSC82, HFA1, GTO3, CAT8, FKS3, SNO2, BSC4, POL2, RAD50, SLZ1, CUZ1, INP52, GPI15, SPO1, SIS1, ARE2, YNR065C, IMA2, YOL131W, INO4, NDJ1,
PHM7, MDM20, AIM39, YSP3, BUB3, STI1, PEP12, SKI7, RTS2, CRC1, MPC54, IES4, YOR289W, MYO2, YOR338W, MEK1, RAD17, ERR1, GYP5, HSP82, DDC1, CTI6, MLH3, BEM4, PXA1,
MEI5, CAR1, YPL077C, GCR1, IRC15, REC8, YPR027C, SNT309, KAR3, URN1, CUR1, OPT2, YPR195C, HED1, ACS1, OAF1, SSA1, HOI1, KIP1, SAS3, STU1, HHF1, REB1, YBR062C, ECM2,
SIP4, ARG3, EXO70, TAX4, SMC3, GIP2, RUF21, YPR145C-A

RNA-seq analysis - WT vs TF Under-expression (indirect evidence; PMID 37431893). Strain SK1. Condition: Meiotic 4.5h: Cells were transitioning from premeiotic starvation into meiosis. They were grown in YPD for ~24 h to saturation, then inoculated into BYTA (1% yeast extract, 2% bacto tryptone, 1% potassium acetate, 50 mM potassium phthalate) at OD600 = 0.25 and grown 16–18 h at 30 °C to OD600 ≥ 5. Cells were then pelleted, washed with sterile water, and resuspended in SPM (2% KOAc, 0.02% raffinose, amino acid supplements, pH 7) at OD600 = 1.85, shaken at 30 °C and 275 rpm. At 0.5 h in SPM, β-estradiol (5 nM) and auxin (200 µM) were added simultaneously, followed by CuSO4 (50 µM) at 2 h to trigger IME1/4 expression and meiotic entry. Sampled at 4.5 h. Genes positively regulated (121):
YSW1, DTR1, PCH2, THI2, ADY2, RRT12, TVS1, FUB1, YCR085W, CSM1, YCR102C, AAD3, AAD4, YDL186W, RAD59, PTC1, SHU2, VTC5, YDR124W, HSP42, SPR28, ZIP1, PHO92, ECM11, MFA1,
ITR1, SDD1, GLC3, MEI4, DMC1, YRF1-2, MSH4, IME4, MND1, YGL081W, HNM1, HOP2, SPR3, BTN2, AMA1, MUP3, SPO11, SPO13, CUP1-1, CUP1-2, SAE3, MDM31, XBP1, SGA1, SPO22,
HOP1, YRB2, ULP2, INO1, RAV1, RAD26, IME1, TDA4, AAD10, MCH2, OSI1, YKR005C, YSR3, ECM4, GTT2, JLP1, YLL056C, FRE8, GAL2, CHA4, YLR108C, PDC5, COA4, GAS2, GMC2,
YLR460C, MVP1, SRT1, YMR122C, REC114, FKS3, PRE5, VPS75, ZWF1, MER1, SLZ1, PSD1, YNL134C, CPT1, RHO2, TPM1, HEF3, AAD15, GAS4, YOL131W, MDY2, NDJ1, GSH2, YRR1, SPR1,
PUT4, MEK1, GAL4, CSM4, OYE3, MEI5, YPL113C, YPR172W, HED1, LDS1, FLR1, GAL7, GAL10, GAL1, FIG1, ECM8, EGO2, MHF2, YDL007C-A, YHR054C-B, YHR052C-B

RNA-seq analysis - WT vs TF Under-expression (indirect evidence; PMID 37431893). Strain SK1. Condition: Meiotic 3h: Cells were transitioning from premeiotic starvation into meiosis. They were grown in YPD for ~24 h to saturation, then inoculated into BYTA (1% yeast extract, 2% bacto tryptone, 1% potassium acetate, 50 mM potassium phthalate) at OD600 = 0.25 and grown 16–18 h at 30 °C to OD600 ≥ 5. Cells were then pelleted, washed with sterile water, and resuspended in SPM (2% KOAc, 0.02% raffinose, amino acid supplements, pH 7) at OD600 = 1.85, shaken at 30 °C and 275 rpm. At 0.5 h in SPM, β-estradiol (5 nM) and auxin (200 µM) were added simultaneously, followed by CuSO4 (50 µM) at 2 h to trigger IME1/4 expression and meiotic entry. Sampled at 3 h. Genes positively regulated (145):
CDC28, DTR1, MET8, THI2, DUT1, FRM2, ELO2, IMG1, YCR085W, CSM1, ASF2, RPL35B, TRM3, SLM3, ERP3, MCD1, YDR042C, PDS1, MKC7, LYS4, KEI1, PHO92, ERD1, PAC11, SPS2,
GDA1, RNR1, RPL23B, RRT5, COS12, MTO1, EMP24, IME4, SPO74, YGL138C, DUO1, YGR050C, CLB6, MUP3, CUP1-1, CUP1-2, SPO16, SPC97, HOP1, YRB2, FAF1, MRS1, OPT1, ASF1, UTP10,
RBH2, URB2, IME1, TDA4, ABF1, TCD2, URB1, YKR045C, MMP1, HIF1, SPO75, GAL2, CDC45, YLR108C, TOS4, SKG3, YKE2, TUB4, YCS4, SPO77, ELO3, PSY3, RPL31B, DIF1, DAT1,
CAC2, TRM9, CSM3, YMR075C-A, PDS5, SAS2, JLP2, REC114, ZDS1, ATR2, ADH6, RFA2, MET2, TOF1, CRS1, ZWF1, PDR16, RPL42A, YNL143C, POL1, RNH201, HHF2, YNL018C, RPC34, YNR014W,
GAS4, TRM10, LDS2, ESC8, PET127, CDC21, SPR2, ISU2, SSP2, GCD1, RPS10A, SPS4, RPA190, YOR365C, ACM1, CIN2, RPA135, ARP7, RPL11A, DPB2, LDS1, ERP2, SEN34, RPL23A, HTA2,
HTB2, HHF1, MNN2, GAL7, GAL10, GAL1, FIG1, POL30, SMC3, YJL043W, LOH1, IRC18, EGO2, MHF2, YLR154C-H, SNR5, YDL007C-A, YHR054C-B, YHR052C-B, YMR008C-A

RNA-seq analysis - WT vs TF Under-expression (indirect evidence; PMID 37431893). Strain SK1. Condition: Mitotic, 30min: Cells were in mitotic, log-phase growth. They were grown in YPD (1% yeast extract, 2% peptone, 2% dextrose, 22.4 mg/L uracil, 80 mg/L tryptophan) for ~24 h to saturation, then back-diluted into fresh YPD to OD600 = 0.2 and grown ~3 h to log phase (OD600 ≥ 0.5). Once in log phase, β-estradiol (40 nM) was added, followed 30 min later by auxin (200 µM) at t=0min. Sampled at 30 min. Genes positively regulated (107):
PCS60, KAR4, LRE1, FUS1, PTP1, YDL218W, SNA4, RPS11A, BAP3, PEX7, CCC2, IZH1, EUG1, FRD1, SNU13, TIR1, YER039C-A, GET2, FET5, HNM1, YAP1802, YHL050C, SPO11, CTR2, CCT2,
YIL108W, SER33, APQ12, MRS1, YJL027C, RRN7, TES1, ADO1, PIR3, NUP120, SWD2, YSR3, PTR2, NFG1, ALT1, SLS1, THI7, NEJ1, GAS2, ELO3, CTF3, PGA3, YMD8, PLB2, ERG12,
FSH2, ALP1, MLS1, IDH1, AGA1, RPL18A, IZH2, IDH2, YPL229W, GLN1, SMX3, FLC2, ECM13, RFT1, FLR1, CDS1, PRY1, YBL005W-B, YDR261C-C, YER160C, YER138C, YGR027W-B, YGR038C-B, YAR010C, YGR027W-A,
YIR021W-A, YJR027W, YJR028W, YJR026W, YLR227W-B, YLR256W-A, YML039W, YMR045C, YNL284C-B, YNL054W-A, YOL103W-B, YOL103W-A, YOR142W-B, YPR158C-D, YPR137C-B, YPR137C-A, YPR158C-C, SNR128, SNR63, YDR261C-D, YHR214C-C, YJR029W, YMR046C, YMR050C, YMR051C,
YNL054W-B, YPR158W-B, YNCJ0013C, YNCP0008C, YNCE0021C, YNCP0017C, YNCL0001W

Systematic name: YDR207C
Product: DNA-binding transcriptional regulator UME6
